Organism: Aspergillus violaceofuscus CBS 115571
Core enzymes: NRPS

Genes, in cluster order
- ungA (BO99DRAFT_368823; PYI15152.1): nonribosomal peptide synthetase UngA
- ungB (BO99DRAFT_343333; PYI15150.1): major facilitator superfamily transporter UngB
- ungC (BO99DRAFT_416191; PYI15149.1): alanine racemase UngC
- ungD (BO99DRAFT_296222; PYI15148.1): metallo-beta-lactamase-like hydrolase UngD

References: PMID 36715406, doi:10.1021/acs.jnatprod.2c01065

The cluster makes unguisin A (FunBGCs FBGC00038).